HSPA2
Organism: Homo sapiens

Complexes listed under this subunit:
BAG6-HSPA2 complex: BAG6, HSPA2 [CORUM; PMID 26153132]
HSPA2 x2 [PDB; PDB:5fpm, PDB:5fpn, PDB:5fpd, PDB:5fpe]
HSPA2-ACR-PDIA6 complex: ACE, HSPA2, PDIA6 [CORUM; PMID 26676989]